A KEGG ortholog group

Pathways
- ErbB signaling pathway (map04012)
- Chemokine signaling pathway (map04062)
- Hormone signaling (map04081)
- Necroptosis (map04217)
- JAK-STAT signaling pathway (map04630)
- Th1 and Th2 cell differentiation (map04658)
- Th17 cell differentiation (map04659)
- map04900 (map04900)
- Prolactin signaling pathway (map04917)
- AGE-RAGE signaling pathway in diabetic complications (map04933)
- Growth hormone synthesis, secretion and action (map04935)
- Hepatitis B (map05161)
- Measles (map05162)
- Human T-cell leukemia virus 1 infection (map05166)
- Pathways in cancer (map05200)
- Viral carcinogenesis (map05203)
- Chemical carcinogenesis - receptor activation (map05207)
- Chronic myeloid leukemia (map05220)
- Acute myeloid leukemia (map05221)
- Non-small cell lung cancer (map05223)

Diseases
- Growth hormone insensitivity with immunodeficiency (H00931)

Functional classification
- KEGG Orthology (KO) > Brite Hierarchies > Protein families: genetic information processing > Transcription factors
- Transcription factors > Eukaryotic type > beta-Scaffold factors with minor groove contacts > STAT

Name of this ortholog: signal transducer and activator of transcription 5B
KEGG ortholog K11224
Symbol: STAT5B

Genes in model organisms
- Homo sapiens (human): STAT5B
- Mus musculus (house mouse): Stat5b
- Drosophila melanogaster (fruit fly): Stat92E
- Caenorhabditis elegans (nematode): sta-1
- Rattus norvegicus (rat): Stat5b
- Danio rerio (zebrafish): stat5a, stat5b

References
- Silva CM et al. Characterization and cloning of STAT5 from IM-9 cells and its activation by growth hormone. Mol Endocrinol 10:508-18 (1996) PMID:8732682
